Reaction: (6R)-6-lactoyl-5,6,7,8-tetrahydropterin + H(+) + NADPH = NADP(+) + L-threo-tetrahydrobiopterin
Mass and charge balanced.
Compounds:
- (6R)-6-lactoyl-5,6,7,8-tetrahydropterin (MNXM1902; metacycM:6-LACTOYL-5678-TETRAHYDROPTERIN), C9H13N5O3, charge 0, SMILES C[C@H](O)C(=O)[C@H]1CNC2=C(N1)C(=O)NC(N)=N2
- H(+) (MNXM1; mnx:PROTON), H, charge 1, SMILES [H+]
- NADPH (MNXM738702; chebi:57783), C21H26N7O17P3, charge -4, SMILES NC(=O)C1=CN([C@@H]2O[C@H](COP(=O)([O-])OP(=O)([O-])OC[C@H]3O[C@@H](N4C=NC5=C4N=CN=C5N)[C@H](OP(=O)([O-])[O-])[C@@H]3O)[C@@H](O)[C@H]2O)C=CC1
- NADP(+) (MNXM5; chebi:58349), C21H25N7O17P3, charge -3, SMILES NC(=O)C1=CC=C[N+]([C@@H]2O[C@H](COP(=O)([O-])OP(=O)([O-])OC[C@H]3O[C@@H](N4C=NC5=C4N=CN=C5N)[C@H](OP(=O)([O-])[O-])[C@@H]3O)[C@@H](O)[C@H]2O)=C1
- L-threo-tetrahydrobiopterin (MNXM723147; chebi:64241), C9H15N5O3, charge 0, SMILES C[C@H](O)[C@@H](O)[C@H]1CNC2=C(N1)C(=O)N=C(N)N2

The same reaction in each source database:
- MetaCyc: (6R)-L-threo-5,6,7,8-tetrahydrobiopterin + NADP+ <= (6R)-6-lactoyl-5,6,7,8-tetrahydropterin + NADPH + H+
- ModelSEED: NADP + (6S)-5,6,7,8-tetrahydrobiopterin = NADPH + H+ + 6-Lactoyl-5,6,7,8-tetrahydropterin

Names: RXN-13223.c; sepiapterin reductase (L-threo-7,8-dihydrobiopterin forming)
EC numbers: 1.1.1.325 (sepiapterin reductase (L-threo-7,8-dihydrobiopterin forming))
Source identifiers: MetaCyc RXN-13223, ModelSEED rxn23479
MetaNetX MNXR117952
